Very-long-chain (3R)-3-hydroxyacyl-[acyl-carrier protein] dehydratase 1 (gene PTPLA, UniProt B0YJ81, HMDBP11773, locus 10p14-p13); also called 3-hydroxyacyl-CoA dehydratase 1, Cementum attachment protein, Protein-tyrosine phosphatase-like member A, HACD1

Organism: Homo sapiens
EC: 4.2.1.134
Specific function: Responsible for the dehydration step in very long-chain fatty acid (VLCFA) synthesis.

Reactions
A very-long-chain (3R)-3-hydroxyacyl-[acyl-carrier protein] = a very-long-chain trans-2,3-dehydroacyl-[acyl-carrier protein] + Water (experimental data)

Associated metabolites
Water

Pathways
Biosynthesis of unsaturated fatty acids (map01040); Fatty acid elongation (map00062)

Gene Ontology
Biological process: fatty acid biosynthetic process; multicellular organismal development; signal transduction
Cellular component: integral to membrane; endoplasmic reticulum membrane
Molecular function: lyase activity; protein tyrosine phosphatase activity